KCNJ9 (Homo sapiens): relations recorded in Comparative Toxicogenomics Database
This database curates links between chemicals and genes. Its gene-to-gene pairs are inferred by rule, often only because both genes are linked to the same chemical, so the cited papers may not show a direct effect.

KCNJ9 has its state changed by OGA.
KCNJ9 is affected by Resveratrol [PMID 23557933]; aflatoxin B1 [PMID 27153756]; all-trans-retinoic acid [PMID 31600526]; benzo[a]pyrene [PMID 27901495]; cyclosporin A [PMID 27989131]; enzyme inhibitor [PMID 23301498]; lead(0) [PMID 28903495]; valproic acid [PMID 29154799].